Possible Homo sapiens genes, matched automatically to the figure's text: CDC42, RAC1, ZAP70, RHO, GAS6, USP9X, SOCS1
Possible Mus musculus genes, matched automatically to the figure's text: Cdc42, Rac1, Zap70, Rho, Gas6, Usp9x, Socs1

Caption: Proposed mechanisms by which ZIKV may affect Vav and Rho GTPase signaling. (A) ZIKV can bind and enter cells via TAM receptors, including through an interaction with the TAM ligand Gas6, which can signal via Vav and Rho GTPases with unknown outcomes for this signaling pathway; (B) ZIKV NS2A binds to and disrupts adherens junctions, a structure that is regulated by Vav and Rho GTPases, with Vav itself a potential adherens junction component; (C) ZIKV NS4A/B inhibits the PI3K/Akt pathway, which is part of a positive feedback loop via PIP3 activation of Vav to drive neurite outgrowth; (D) ZIKV induces SOCS1 and USP9X expression which can affect Vav ubiquitination (Ub) and proteosomal degradation, or ZAP70-induced Vav phosphorylation, which would be predicted to influence Vav activation of Rho GTPases. Predicted outcomes are reduced adherens junctions’ formation and alterations in the actin cytoskeleton that affect the polarization and NPC environment leading to a reduced NPC pool. In neurons, reduced Vav/RhoGTPase signaling is predicted to lead to reduced neurite outgrowth or growth cone collapse, affecting the dynamic changes that influence development of the complex brain architecture. AJ = adherens junctions. Created with BioRender.com https://biorender.com (accessed on 7 January 2022).
Paper: Vav Proteins in Development of the Brain: A Potential Relationship to the Pathogenesis of Congenital Zika Syndrome?. Aidan J. Norbury, et al. Viruses. 2022 Feb;14(2):386. PMC8874935, F3
Pathway figure: Vav Proteins in Development of the Brain: A Potential Relationship to the Pathogenesis of Congenital Zika Syndrome?
